EC 1.13.11.64: 5-nitrosalicylate dioxygenase

Reaction catalysed:
- 5-nitrosalicylate + O2 = 2-oxo-3-(5-oxofuran-2-ylidene)propanoate + nitrite + H(+)
Comments:
- The enzyme, characterized from the soil bacterium Bradyrhizobium sp. JS329, is involved in the pathway of 5-nitroanthranilate degradation.
- It is unusual in being able to catalyze the ring fission without the requirement for prior removal of the nitro group.
- The product undergoes spontaneous lactonization, with concurrent elimination of the nitro group.
Class: Oxidoreductases (EC 1.-.-.-) > Acting on single donors with incorporation of molecular oxygen (oxygenases). The oxygen incorporated need not be derived from O2 (EC 1.13.-.-) > With incorporation of two atoms of oxygen (EC 1.13.11.-)
Rhea reactions: 5-nitrosalicylate + O2 = 2-oxo-3-(5-oxofuran-2-ylidene)propanoate + nitrite + H(+) (RHEA:34227)

Swiss-Prot proteins (1 in 1 organisms):
- Bradyrhizobium sp: naaB (D3WZ86)
